Cytomegalovirus tegument protein UL26
KEGG ortholog K22780
Symbol: UL26

[Pathways]
* Human cytomegalovirus infection (map05163)

[Networks]
* Human cytomegalovirus (HCMV) (nt06167)
* TNF signaling (nt06516)
* HCMV UL26 to NFKB signaling pathway (N00397)

[Functional classification]
* KEGG Orthology (KO) > Brite Hierarchies > Viral protein families > Viral proteins
* Viral proteins > dsDNA viruses > Human cytomegalovirus (Human herpesvirus 5)

[References]
* Mathers C et al. The human cytomegalovirus UL26 protein antagonizes NF-kappaB activation. J Virol 88:14289-300 (2014) doi:10.1128/JVI.02552-14
